Organism: Burkholderia mallei (strain SAVP1)

Sub-pathway: betaine from betaine aldehyde
Step 1 of 1: Betaine aldehyde dehydrogenase, gene betB (BMASAVP1_0467), UniProt A1UVS4, EC 1.2.1.8
  betaine aldehyde + NAD(+) + H2O => glycine betaine + NADH + 2 H(+) [RHEA:15305]
  Cofactors: K(+)
  Evidence for the pathway: by sequence model

Pathway: betaine biosynthesis via choline pathway (amine and polyamine biosynthesis) in Burkholderia mallei (strain SAVP1).
